Organism: Leptospira biflexa serovar Patoc (strain Patoc 1 / ATCC 23582 / Paris)

Sub-pathway: D-glyceraldehyde 3-phosphate and glycerone phosphate from D-glucose
Step 2 of 4: Glucose-6-phosphate isomerase, gene pgi (LEPBI_I0074), UniProt B0SJQ8, EC 5.3.1.9
  alpha-D-glucose 6-phosphate = beta-D-fructose 6-phosphate [RHEA:11816]
  Location: Cytoplasm
  Evidence for the pathway: by sequence model

Sub-pathway: D-glyceraldehyde 3-phosphate from glycerone phosphate
Step 1 of 1: Triosephosphate isomerase, gene tpiA (LEPBI_I2082), UniProt B0SSU4, EC 5.3.1.1
  D-glyceraldehyde 3-phosphate = dihydroxyacetone phosphate [RHEA:18585]
  Location: Cytoplasm
  Function: Involved in the gluconeogenesis. Catalyzes stereospecifically the conversion of dihydroxyacetone phosphate (DHAP) to D-glyceraldehyde-3-phosphate (G3P).
  Evidence for the pathway: by sequence model

Sub-pathway: pyruvate from D-glyceraldehyde 3-phosphate
Step 2 of 5: Phosphoglycerate kinase, gene pgk (LEPBI_I2081), UniProt B0SSU3, EC 2.7.2.3
  (2R)-3-phosphoglycerate + ATP = (2R)-3-phospho-glyceroyl phosphate + ADP [RHEA:14801]
  Location: Cytoplasm
  Evidence for the pathway: by sequence model
Step 4 of 5: Enolase, gene eno (LEPBI_I1704), UniProt B0SRL5, EC 4.2.1.11
  (2R)-2-phosphoglycerate = phosphoenolpyruvate + H2O [RHEA:10164]
  Cofactors: Mg(2+)
  Location: Cytoplasm. Secreted. Cell surface
  Function: Catalyzes the reversible conversion of 2-phosphoglycerate (2-PG) into phosphoenolpyruvate (PEP). It is essential for the degradation of carbohydrates via glycolysis.
  Evidence for the pathway: by sequence model

Pathway: glycolysis (carbohydrate degradation) in Leptospira biflexa serovar Patoc (strain Patoc 1 / ATCC 23582 / Paris).
